BrlR (brlR, PA4878)

Organism: Pseudomonas aeruginosa PAO1
Location: Cytoplasmic
General function: positive regulation of transcription, DNA-templated, negative regulation of transcription, DNA-templated, regulation of transcription, DNA-templated
Specific function: DNA binding

Gene Ontology:
Function: DNA binding
Process: positive regulation of transcription, DNA-templated; negative regulation of transcription, DNA-templated; regulation of transcription, DNA-templated